CYP7A1
Type: protein
Organism: Homo sapiens
Identifier: P22680
Protein name: Cytochrome P450 7A1

Curated causal relations that act on it:
1. DBP (D site-binding protein) increases the expression of CYP7A1 by transcriptional regulation (indirect).
  Evidence (PMID 8617210): While TEF stimulates transcription from the albumin promoter more potently than DBP, only DBP is capable of activating transcription efficiently from the cholesterol 7 alpha hydroxylase (C7alphaH) promoter.
2. NCOA1 (Nuclear receptor coactivator 1) increases the expression of CYP7A1 by transcriptional regulation (indirect).
  Evidence (PMID 16891307; Homo sapiens, Hep-G2 cell): Overexpression of SRC1 and PGC1alpha by recombinant adenoviruses led to a significant up-regulation of well characterized HNF4alpha-dependent genes (ApoCIII, ApoAV, PEPCK, AldoB, OTC, and CYP7A1) and forced HepG2 cells toward a more differentiated phenotype as demonstrated by increased ureogenic rate.
3. PPARGC1A (Peroxisome proliferator-activated receptor gamma coactivator 1-alpha) increases the expression of CYP7A1 by transcriptional regulation (indirect).
  Evidence (PMID 16891307; Homo sapiens, Hep-G2 cell): Overexpression of SRC1 and PGC1alpha by recombinant adenoviruses led to a significant up-regulation of well characterized HNF4alpha-dependent genes (ApoCIII, ApoAV, PEPCK, AldoB, OTC, and CYP7A1) and forced HepG2 cells toward a more differentiated phenotype as demonstrated by increased ureogenic rate.
4. TFEB (Transcription factor EB) increases the expression of CYP7A1 by transcriptional regulation (indirect).
  Evidence (PMID 33176151): Among the differentially expressed genes, we detected upregulation of known targets in TFEB-WT and TFEB-nuc cells (Figure 2B; Tables S1 and S2), including genes functioning in lysosomal and autophagy pathways Using quantitative PCR (qPCR), we validated expression patterns observed by RNA sequencing for selected genes (CTSD, SQSTM1, MCOLN1, IL33, FAP, GPNMB, IFI30, FOLR1, and G0S2)